Organism: Stenotrophomonas maltophilia (strain R551-3)

Sub-pathway: (R)-pantoate from 3-methyl-2-oxobutanoate
Step 1 of 2: 3-methyl-2-oxobutanoate hydroxymethyltransferase, gene panB (Smal_1517), UniProt B4SRY3, EC 2.1.2.11
  (6R)-5,10-methylene-5,6,7,8-tetrahydrofolate + 3-methyl-2-oxobutanoate + H2O = 2-dehydropantoate + (6S)-5,6,7,8-tetrahydrofolate [RHEA:11824]
  Cofactors: Mg(2+)
  Location: Cytoplasm
  Evidence for the pathway: by sequence model

Sub-pathway: beta-alanine from L-aspartate
Step 1 of 1: Aspartate 1-decarboxylase, gene panD (Smal_1520), UniProt B4SRY6, EC 4.1.1.11
  L-aspartate + H(+) = beta-alanine + CO2 [RHEA:19497]
  Cofactors: pyruvate
  Location: Cytoplasm
  Function: Catalyzes the pyruvoyl-dependent decarboxylation of aspartate to produce beta-alanine.
  Evidence for the pathway: by sequence model

Sub-pathway: (R)-pantothenate from (R)-pantoate and beta-alanine
Step 1 of 1: Pantothenate synthetase, gene panC (Smal_1518), UniProt B4SRY4, EC 6.3.2.1
  (R)-pantoate + beta-alanine + ATP = (R)-pantothenate + AMP + diphosphate + H(+) [RHEA:10912]
  Location: Cytoplasm
  Function: Catalyzes the condensation of pantoate with beta-alanine in an ATP-dependent reaction via a pantoyl-adenylate intermediate.
  Evidence for the pathway: by sequence model

Pathway: (R)-pantothenate biosynthesis (cofactor biosynthesis) in Stenotrophomonas maltophilia (strain R551-3).
